One subsystem of iEC1356_Bl21DE3, a genome-scale metabolic model of Escherichia coli BL21(DE3): 133 reactions and 52 genes.
The model file names no subsystems; reactions are grouped by the subsystem or pathway that their identifiers have in BiGG, VMH, KEGG or MetaCyc, so a group may be only a fragment of its pathway.

1. 3-oxoacyl-[acyl-carrier-protein] reductase (n-C4:0), EC 1.1.1.100
   Acetoacetyl-ACP + H+ + NADPH <-> (3R)-3-Hydroxyacyl-[acyl-carrier protein] + NADP+  (cytosol)
   Genes: fabG [ECD_RS05805]

2. 3-hydroxyacyl-[acyl-carrier-protein] dehydratase (n-C4:0), EC 4.2.1.58
   (3R)-3-Hydroxyacyl-[acyl-carrier protein] -> But-2-enoyl-[acyl-carrier protein] + H2O  (cytosol)
   Genes: ECD_RS05080 or ECD_RS00925

3. Enoyl-[acyl-carrier-protein] reductase (NADH) (n-C4:0), EC 2.3.1.-
   But-2-enoyl-[acyl-carrier protein] + H+ + NADH -> Butyryl-ACP (n-C4:0ACP) + NAD+  (cytosol)
   Genes: ECD_RS06765

4. 3-oxoacyl-[acyl-carrier-protein] synthase (n-C6:0), EC 2.3.1.86
   Butyryl-ACP (n-C4:0ACP) + H+ + Malonyl-[acyl-carrier protein] -> 3-Oxohexanoyl-[acyl-carrier protein] + Acyl carrier protein + CO2  (cytosol)
   Genes: ECD_RS05815 or ECD_RS11655

5. 3-oxoacyl-[acyl-carrier-protein] reductase (n-C6:0), EC 2.3.1.86, 2.3.1.-, 2.3.1.85, 1.1.1.100
   3-Oxohexanoyl-[acyl-carrier protein] + H+ + NADPH <-> (R)-3-Hydroxyhexanoyl-[acyl-carrier protein] + NADP+  (cytosol)
   Genes: fabG [ECD_RS05805]

6. 3-hydroxyacyl-[acyl-carrier-protein] dehydratase (n-C6:0), EC 2.3.1.85, 4.2.1.58, 2.3.1.86, 4.2.1.59, 2.3.1.-
   (R)-3-Hydroxyhexanoyl-[acyl-carrier protein] -> H2O + Trans-Hex-2-enoyl-[acyl-carrier protein]  (cytosol)
   Genes: ECD_RS05080 or ECD_RS00925

7. Enoyl-[acyl-carrier-protein] reductase (NADH) (n-C6:0), EC 2.3.1.-
   H+ + NADH + Trans-Hex-2-enoyl-[acyl-carrier protein] -> Hexanoyl-ACP (n-C6:0ACP) + NAD+  (cytosol)
   Genes: ECD_RS06765

8. 3-oxoacyl-[acyl-carrier-protein] synthase (n-C8:0), EC 2.3.1.86
   H+ + Hexanoyl-ACP (n-C6:0ACP) + Malonyl-[acyl-carrier protein] -> 3-Oxooctanoyl-[acyl-carrier protein] + Acyl carrier protein + CO2  (cytosol)
   Genes: ECD_RS11655 or ECD_RS05815

9. 3-oxoacyl-[acyl-carrier-protein] reductase (n-C8:0), EC 2.3.1.86, 2.3.1.-, 2.3.1.85, 1.1.1.100
   3-Oxooctanoyl-[acyl-carrier protein] + H+ + NADPH <-> (R)-3-Hydroxyoctanoyl-[acyl-carrier protein] + NADP+  (cytosol)
   Genes: fabG [ECD_RS05805]

10. 3-hydroxyacyl-[acyl-carrier-protein] dehydratase (n-C8:0), EC 2.3.1.85, 4.2.1.58, 2.3.1.86, 4.2.1.61, 4.2.1.59, 2.3.1.-
   (R)-3-Hydroxyoctanoyl-[acyl-carrier protein] -> H2O + Trans-Oct-2-enoyl-[acyl-carrier protein]  (cytosol)
   Genes: ECD_RS05080 or ECD_RS00925

11. Enoyl-[acyl-carrier-protein] reductase (NADH) (n-C8:0), EC 2.3.1.-
   H+ + NADH + Trans-Oct-2-enoyl-[acyl-carrier protein] -> NAD+ + Octanoyl-ACP (n-C8:0ACP)  (cytosol)
   Genes: ECD_RS06765

12. 3-oxoacyl-[acyl-carrier-protein] synthase (n-C10:0), EC 2.3.1.86
   H+ + Malonyl-[acyl-carrier protein] + Octanoyl-ACP (n-C8:0ACP) -> 3-Oxodecanoyl-[acyl-carrier protein] + Acyl carrier protein + CO2  (cytosol)
   Genes: ECD_RS11655 or ECD_RS05815

13. 3-oxoacyl-[acyl-carrier-protein] reductase (n-C10:0), EC 2.3.1.86, 2.3.1.-, 2.3.1.85, 1.1.1.100
   3-Oxodecanoyl-[acyl-carrier protein] + H+ + NADPH <-> (R)-3-Hydroxydecanoyl-[acyl-carrier protein] + NADP+  (cytosol)
   Genes: fabG [ECD_RS05805]

14. 3-hydroxyacyl-[acyl-carrier-protein] dehydratase (n-C10:0), EC 2.3.1.85, 4.2.1.58, 4.2.1.60, 2.3.1.86, 4.2.1.61, 4.2.1.59, 2.3.1.-
   (R)-3-Hydroxydecanoyl-[acyl-carrier protein] -> H2O + Trans-Dec-2-enoyl-[acyl-carrier protein]  (cytosol)
   Genes: ECD_RS05080 or ECD_RS00925

15. Enoyl-[acyl-carrier-protein] reductase (NADH) (n-C10:0), EC 2.3.1.-
   H+ + NADH + Trans-Dec-2-enoyl-[acyl-carrier protein] -> Decanoyl-ACP (n-C10:0ACP) + NAD+  (cytosol)
   Genes: ECD_RS06765

16. 3-oxoacyl-[acyl-carrier-protein] synthase (n-C12:0), EC 2.3.1.86
   Decanoyl-ACP (n-C10:0ACP) + H+ + Malonyl-[acyl-carrier protein] -> 3-Oxododecanoyl-[acyl-carrier protein] + Acyl carrier protein + CO2  (cytosol)
   Genes: ECD_RS05815 or ECD_RS11655

17. 3-oxoacyl-[acyl-carrier-protein] reductase (n-C12:0), EC 2.3.1.86, 2.3.1.-, 2.3.1.85, 1.1.1.100
   3-Oxododecanoyl-[acyl-carrier protein] + H+ + NADPH <-> (R)-3-Hydroxydodecanoyl-[acyl-carrier protein] + NADP+  (cytosol)
   Genes: fabG [ECD_RS05805]

18. 3-hydroxyacyl-[acyl-carrier-protein] dehydratase (n-C12:0), EC 2.3.1.85, 4.2.1.58, 4.2.1.60, 2.3.1.86, 4.2.1.61, 4.2.1.59, 2.3.1.-
   (R)-3-Hydroxydodecanoyl-[acyl-carrier protein] -> H2O + Trans-Dodec-2-enoyl-[acyl-carrier protein]  (cytosol)
   Genes: ECD_RS00925 or ECD_RS05080

19. Enoyl-[acyl-carrier-protein] reductase (NADH) (n-C12:0), EC 2.3.1.-
   H+ + NADH + Trans-Dodec-2-enoyl-[acyl-carrier protein] -> Dodecanoyl-ACP (n-C12:0ACP) + NAD+  (cytosol)
   Genes: ECD_RS06765

20. 3-oxoacyl-[acyl-carrier-protein] synthase (n-C14:0), EC 2.3.1.86
   Dodecanoyl-ACP (n-C12:0ACP) + H+ + Malonyl-[acyl-carrier protein] -> 3-Oxotetradecanoyl-[acyl-carrier protein] + Acyl carrier protein + CO2  (cytosol)
   Genes: ECD_RS11655 or ECD_RS05815

21. 3-oxoacyl-[acyl-carrier-protein] reductase (n-C14:0), EC 2.3.1.86, 2.3.1.-, 2.3.1.85, 1.1.1.100
   3-Oxotetradecanoyl-[acyl-carrier protein] + H+ + NADPH <-> (R)-3-Hydroxytetradecanoyl-[acyl-carrier protein] + NADP+  (cytosol)
   Genes: fabG [ECD_RS05805]

22. 3-hydroxyacyl-[acyl-carrier-protein] dehydratase (n-C14:0), EC 2.3.1.85, 2.3.1.86, 4.2.1.61, 4.2.1.59, 2.3.1.-
   (R)-3-Hydroxytetradecanoyl-[acyl-carrier protein] -> H2O + Trans-Tetradec-2-enoyl-[acyl-carrier protein]  (cytosol)
   Genes: ECD_RS05080 or ECD_RS00925

23. Enoyl-[acyl-carrier-protein] reductase (NADH) (n-C14:0), EC 2.3.1.-
   H+ + NADH + Trans-Tetradec-2-enoyl-[acyl-carrier protein] -> Myristoyl-ACP (n-C14:0ACP) + NAD+  (cytosol)
   Genes: ECD_RS06765

24. 3-oxoacyl-[acyl-carrier-protein] synthase (n-C16:0), EC 2.3.1.86
   H+ + Malonyl-[acyl-carrier protein] + Myristoyl-ACP (n-C14:0ACP) -> 3-Oxohexadecanoyl-[acyl-carrier protein] + Acyl carrier protein + CO2  (cytosol)
   Genes: ECD_RS11655 or ECD_RS05815

25. 3-oxoacyl-[acyl-carrier-protein] reductase (n-C16:0), EC 2.3.1.86, 2.3.1.-, 2.3.1.85, 1.1.1.100
   3-Oxohexadecanoyl-[acyl-carrier protein] + H+ + NADPH <-> R-3-hydroxypalmitoyl-[acyl-carrier protein] + NADP+  (cytosol)
   Genes: fabG [ECD_RS05805]

26. 3-hydroxyacyl-[acyl-carrier-protein] dehydratase (n-C16:0), EC 2.3.1.85, 2.3.1.86, 4.2.1.61, 4.2.1.59, 2.3.1.-
   R-3-hydroxypalmitoyl-[acyl-carrier protein] -> H2O + Trans-Hexadec-2-enoyl-[acyl-carrier protein]  (cytosol)
   Genes: ECD_RS05080 or ECD_RS00925

27. Enoyl-[acyl-carrier-protein] reductase (NADH) (n-C16:0), EC 1.3.1.9
   H+ + NADH + Trans-Hexadec-2-enoyl-[acyl-carrier protein] -> NAD+ + Palmitoyl-ACP (n-C16:0ACP)  (cytosol)
   Genes: ECD_RS06765

28. 3-oxoacyl-[acyl-carrier-protein] synthase (n-C18:0), EC 2.3.1.41
   H+ + Malonyl-[acyl-carrier protein] + Palmitoyl-ACP (n-C16:0ACP) -> 3-Oxooctadecanoyl-[acyl-carrier protein] + Acyl carrier protein + CO2  (cytosol)
   Genes: ECD_RS05815 or ECD_RS11655

29. 3-oxoacyl-[acyl-carrier-protein] reductase (n-C18:0), EC 1.1.1.100
   3-Oxooctadecanoyl-[acyl-carrier protein] + H+ + NADPH <-> (R)-3-Hydroxyoctadecanoyl-[acyl-carrier protein] + NADP+  (cytosol)
   Genes: fabG [ECD_RS05805]

30. 3-hydroxyacyl-[acyl-carrier-protein] dehydratase (n-C18:0), EC 4.2.1.61, 4.2.1.-, 2.3.1.-
   (R)-3-Hydroxyoctadecanoyl-[acyl-carrier protein] -> H2O + Trans-octadec-2-enoyl-[acyl-carrier protein]  (cytosol)
   Genes: ECD_RS05080 or ECD_RS00925

31. Enoyl-[acyl-carrier-protein] reductase (NADH) (n-C18:0), EC 1.3.1.9
   H+ + NADH + Trans-octadec-2-enoyl-[acyl-carrier protein] -> NAD+ + Octadecanoyl-ACP (n-C18:0ACP)  (cytosol)
   Genes: ECD_RS06765

32. Enoyl-[acyl-carrier-protein] reductase (NADPH) (n-C18:0), EC 1.3.1.10
   H+ + NADPH + Trans-octadec-2-enoyl-[acyl-carrier protein] -> NADP+ + Octadecanoyl-ACP (n-C18:0ACP)  (cytosol)
   Genes: ECD_RS06765

33. Acyl-[acyl-carrier-protein] synthetase  (n-C16:1)
   Acyl carrier protein + ATP + Hexadecenoate (n-C16:1) -> AMP + Cis-hexadec-9-enoyl-[acyl-carrier protein] (n-C16:1) + Diphosphate  (cytosol)
   Genes: ECD_RS14015 and ECD_RS05810

34. 3-oxoacyl-[acyl-carrier-protein] synthase (n-C18:1), EC 2.3.1.179
   H+ + Cis-hexadec-9-enoyl-[acyl-carrier protein] (n-C16:1) + Malonyl-[acyl-carrier protein] -> 3-oxo-cis-vacc-11-enoyl-[acyl-carrier protein] + Acyl carrier protein + CO2  (cytosol)
   Genes: ECD_RS05815

35. 3-oxoacyl-[acyl-carrier-protein] reductase (n-C18:1), EC 1.1.1.100
   3-oxo-cis-vacc-11-enoyl-[acyl-carrier protein] + H+ + NADPH -> (R)-3-hydroxy-cis-vacc-11-enoyl-[acyl-carrier protein] + NADP+  (cytosol)
   Genes: fabG [ECD_RS05805]

36. 3-hydroxyacyl-[acyl-carrier-protein] dehydratase (n-C18:1), EC 4.2.1.61
   (R)-3-hydroxy-cis-vacc-11-enoyl-[acyl-carrier protein] -> H2O + Trans-3-cis-11-vacceoyl-[acyl-carrier protein]  (cytosol)
   Genes: ECD_RS05080 or ECD_RS00925

37. Enoyl-[acyl-carrier-protein] reductase (NADH) (n-C18:1), EC 1.3.1.9
   H+ + NADH + Trans-3-cis-11-vacceoyl-[acyl-carrier protein] -> NAD+ + Cis-octadec-11-enoyl-[acyl-carrier protein] (n-C18:1)  (cytosol)
   Genes: ECD_RS06765

38. Enoyl-[acyl-carrier-protein] reductase (NADPH) (n-C18:1), EC 1.3.1.10
   H+ + NADPH + Trans-3-cis-11-vacceoyl-[acyl-carrier protein] -> NADP+ + Cis-octadec-11-enoyl-[acyl-carrier protein] (n-C18:1)  (cytosol)
   Genes: ECD_RS06765

39. Acyl-[acyl-carrier-protein] synthetase  (n-C18:1)
   Acyl carrier protein + ATP + Octadecenoate (n-C18:1) -> AMP + Cis-octadec-11-enoyl-[acyl-carrier protein] (n-C18:1) + Diphosphate  (cytosol)
   Genes: ECD_RS14015 and ECD_RS05810

40. Acyl-[acyl-carrier-protein] synthetase (n-C14:0), EC 6.2.1.20
   Acyl carrier protein + ATP + Tetradecanoate (n-C14:0) -> AMP + Myristoyl-ACP (n-C14:0ACP) + Diphosphate  (cytosol)
   Genes: ECD_RS14015 and ECD_RS05810

41. Fatty-acyl-ACP hydrolase, EC 3.1.2.14
   H2O + Myristoyl-ACP (n-C14:0ACP) -> Acyl carrier protein + H+ + Tetradecanoate (n-C14:0)  (cytosol)
   Genes: ECD_RS01845

42. Acyl-[acyl-carrier-protein] synthetase  (n-C14:1), EC 6.2.1.20
   Acyl carrier protein + ATP + Tetradecenoate (n-C14:1) -> AMP + Diphosphate + Cis-tetradec-7-enoyl-[acyl-carrier protein] (n-C14:1)  (cytosol)
   Genes: ECD_RS14015 and ECD_RS05810

43. 3-oxoacyl-[acyl-carrier-protein] synthase (n-C16:1), EC 2.3.1.41
   H+ + Malonyl-[acyl-carrier protein] + Cis-tetradec-7-enoyl-[acyl-carrier protein] (n-C14:1) -> 3-oxo-cis-palm-9-eoyl-[acyl-carrier protein] + Acyl carrier protein + CO2  (cytosol)
   Genes: ECD_RS11655

44. 3-oxoacyl-[acyl-carrier-protein] reductase (n-C16:1), EC 1.1.1.100
   3-oxo-cis-palm-9-eoyl-[acyl-carrier protein] + H+ + NADPH -> (R)-3-hydroxy-cis-palm-9-eoyl-[acyl-carrier protein] + NADP+  (cytosol)
   Genes: fabG [ECD_RS05805]

45. 3-hydroxyacyl-[acyl-carrier-protein] dehydratase (n-C16:1), EC 4.2.1.61
   (R)-3-hydroxy-cis-palm-9-eoyl-[acyl-carrier protein] -> H2O + Trans-3-cis-9-palmitoleoyl-[acyl-carrier protein]  (cytosol)
   Genes: ECD_RS00925 or ECD_RS05080

46. Enoyl-[acyl-carrier-protein] reductase (NADH) (n-C16:1), EC 1.3.1.9
   H+ + NADH + Trans-3-cis-9-palmitoleoyl-[acyl-carrier protein] -> Cis-hexadec-9-enoyl-[acyl-carrier protein] (n-C16:1) + NAD+  (cytosol)
   Genes: ECD_RS06765

47. Fatty-acyl-ACP hydrolase, EC 3.1.2.14
   H2O + Cis-hexadec-9-enoyl-[acyl-carrier protein] (n-C16:1) -> Acyl carrier protein + H+ + Hexadecenoate (n-C16:1)  (cytosol)
   Genes: ECD_RS01845

48. Acyl-[acyl-carrier-protein] synthetase  (n-C16:0), EC 6.2.1.20
   Acyl carrier protein + ATP + Hexadecanoate (n-C16:0) -> AMP + Palmitoyl-ACP (n-C16:0ACP) + Diphosphate  (cytosol)
   Genes: ECD_RS14015 and ECD_RS05810

49. Fatty-acyl-ACP hydrolase, EC 3.1.2.14
   H2O + Palmitoyl-ACP (n-C16:0ACP) -> Acyl carrier protein + H+ + Hexadecanoate (n-C16:0)  (cytosol)
   Genes: ECD_RS01845

50. Acyl-[acyl-carrier-protein] synthetase  (n-C18:0), EC 6.2.1.20
   Acyl carrier protein + ATP + Octadecanoate (n-C18:0) -> AMP + Octadecanoyl-ACP (n-C18:0ACP) + Diphosphate  (cytosol)
   Genes: ECD_RS14015 and ECD_RS05810

51. Acyl-[acyl-carrier-protein] synthetase  (n-C12:0), EC 6.2.1.
   Acyl carrier protein + ATP + Dodecanoate (n-C12:0) -> AMP + Dodecanoyl-ACP (n-C12:0ACP) + Diphosphate  (cytosol)
   Genes: ECD_RS14015 and ECD_RS05810

52. Fatty-acyl-ACP hydrolase, EC 3.1.2.21
   Dodecanoyl-ACP (n-C12:0ACP) + H2O -> Acyl carrier protein + Dodecanoate (n-C12:0) + H+  (cytosol)
   Genes: ECD_RS01845

53. Acyl-[acyl-carrier-protein] synthetase  (n-C10:0), EC 6.2.1.20
   Acyl carrier protein + ATP + Decanoate (n-C10:0) -> AMP + Decanoyl-ACP (n-C10:0ACP) + Diphosphate  (cytosol)
   Genes: ECD_RS14015 and ECD_RS05810

54. Fatty-acyl-ACP hydrolase, EC 3.1.2.21
   Decanoyl-ACP (n-C10:0ACP) + H2O -> Acyl carrier protein + Decanoate (n-C10:0) + H+  (cytosol)
   Genes: ECD_RS01845

55. Acyl-[acyl-carrier-protein] synthetase  (n-C8:0), EC 6.2.1.
   Acyl carrier protein + ATP + Octanoate (n-C8:0) -> AMP + Octanoyl-ACP (n-C8:0ACP) + Diphosphate  (cytosol)
   Genes: ECD_RS14015 and ECD_RS05810

56. Fatty-acyl-ACP hydrolase, EC 3.1.2.21
   H2O + Octanoyl-ACP (n-C8:0ACP) -> Acyl carrier protein + H+ + Octanoate (n-C8:0)  (cytosol)
   Genes: ECD_RS01845

57. Enoyl-[acyl-carrier-protein] reductase (NADPH) (n-C16:1), EC 1.3.1.10
   H+ + NADPH + Trans-3-cis-9-palmitoleoyl-[acyl-carrier protein] -> Cis-hexadec-9-enoyl-[acyl-carrier protein] (n-C16:1) + NADP+  (cytosol)
   Genes: ECD_RS06765

58. Fatty-acyl-ACP hydrolase, EC 3.1.2.14
   H2O + Cis-tetradec-7-enoyl-[acyl-carrier protein] (n-C14:1) -> Acyl carrier protein + H+ + Tetradecenoate (n-C14:1)  (cytosol)
   Genes: ECD_RS01845

59. Enoyl-[acyl-carrier-protein] reductase (NADPH) (n-C16:0), EC 1.3.1.10
   H+ + NADPH + Trans-Hexadec-2-enoyl-[acyl-carrier protein] -> NADP+ + Palmitoyl-ACP (n-C16:0ACP)  (cytosol)
   Genes: ECD_RS06765

60. Enoyl-[acyl-carrier-protein] reductase (NADPH) (n-C14:0), EC 2.3.1.86
   H+ + NADPH + Trans-Tetradec-2-enoyl-[acyl-carrier protein] -> Myristoyl-ACP (n-C14:0ACP) + NADP+  (cytosol)
   Genes: ECD_RS06765

61. Enoyl-[acyl-carrier-protein] reductase (NADPH) (n-C12:0), EC 2.3.1.86
   H+ + NADPH + Trans-Dodec-2-enoyl-[acyl-carrier protein] -> Dodecanoyl-ACP (n-C12:0ACP) + NADP+  (cytosol)
   Genes: ECD_RS06765

62. Enoyl-[acyl-carrier-protein] reductase (NADPH) (n-C10:0), EC 2.3.1.86
   H+ + NADPH + Trans-Dec-2-enoyl-[acyl-carrier protein] -> Decanoyl-ACP (n-C10:0ACP) + NADP+  (cytosol)
   Genes: ECD_RS06765

63. Trans-2-decenoyl-ACP isomerase
   Trans-Dec-2-enoyl-[acyl-carrier protein] <-> Cis-dec-3-enoyl-[acyl-carrier protein] (n-C10:1)  (cytosol)
   Genes: ECD_RS05080

64. 3-oxoacyl-[acyl-carrier-protein] synthase (n-C12:1), EC 2.3.1.41
   Cis-dec-3-enoyl-[acyl-carrier protein] (n-C10:1) + H+ + Malonyl-[acyl-carrier protein] -> 3-oxo-cis-dodec-5-enoyl-[acyl-carrier protein] + Acyl carrier protein + CO2  (cytosol)
   Genes: ECD_RS11655

65. 3-oxoacyl-[acyl-carrier-protein] reductase (n-C12:1), EC 1.1.1.100
   3-oxo-cis-dodec-5-enoyl-[acyl-carrier protein] + H+ + NADPH -> (R)-3-hydroxy-cis-dodec-5-enoyl-[acyl-carrier protein] + NADP+  (cytosol)
   Genes: fabG [ECD_RS05805]

66. 3-hydroxyacyl-[acyl-carrier-protein] dehydratase (n-C12:1), EC 4.2.1.61
   (R)-3-hydroxy-cis-dodec-5-enoyl-[acyl-carrier protein] -> H2O + Trans-3-cis-5-dodecenoyl-[acyl-carrier protein]  (cytosol)
   Genes: ECD_RS00925 or ECD_RS05080

67. Enoyl-[acyl-carrier-protein] reductase (NADH) (n-C12:1), EC 1.3.1.9
   H+ + NADH + Trans-3-cis-5-dodecenoyl-[acyl-carrier protein] -> Cis-dodec-5-enoyl-[acyl-carrier protein] (n-C12:1) + NAD+  (cytosol)
   Genes: ECD_RS06765

68. 3-oxoacyl-[acyl-carrier-protein] synthase (n-C14:1), EC 2.3.1.41
   Cis-dodec-5-enoyl-[acyl-carrier protein] (n-C12:1) + H+ + Malonyl-[acyl-carrier protein] -> 3-oxo-cis-myristol-7-eoyl-[acyl-carrier protein] + Acyl carrier protein + CO2  (cytosol)
   Genes: ECD_RS11655

69. 3-oxoacyl-[acyl-carrier-protein] reductase (n-C14:1), EC 1.1.1.100
   3-oxo-cis-myristol-7-eoyl-[acyl-carrier protein] + H+ + NADPH -> (R)-3-hydroxy-cis-myristol-7-eoyl-[acyl-carrier protein] + NADP+  (cytosol)
   Genes: fabG [ECD_RS05805]

70. 3-hydroxyacyl-[acyl-carrier-protein] dehydratase (n-C14:1), EC 4.2.1.61
   (R)-3-hydroxy-cis-myristol-7-eoyl-[acyl-carrier protein] -> H2O + Trans-3-cis-7-myristoleoyl-[acyl-carrier protein]  (cytosol)
   Genes: ECD_RS05080 or ECD_RS00925

71. Enoyl-[acyl-carrier-protein] reductase (NADH) (n-C14:1), EC 1.3.1.9
   H+ + NADH + Trans-3-cis-7-myristoleoyl-[acyl-carrier protein] -> NAD+ + Cis-tetradec-7-enoyl-[acyl-carrier protein] (n-C14:1)  (cytosol)
   Genes: ECD_RS06765

72. Enoyl-[acyl-carrier-protein] reductase (NADPH) (n-C14:1), EC 1.3.1.10
   H+ + NADPH + Trans-3-cis-7-myristoleoyl-[acyl-carrier protein] -> NADP+ + Cis-tetradec-7-enoyl-[acyl-carrier protein] (n-C14:1)  (cytosol)
   Genes: ECD_RS06765

73. Enoyl-[acyl-carrier-protein] reductase (NADPH) (n-C12:1), EC 1.3.1.10
   H+ + NADPH + Trans-3-cis-5-dodecenoyl-[acyl-carrier protein] -> Cis-dodec-5-enoyl-[acyl-carrier protein] (n-C12:1) + NADP+  (cytosol)
   Genes: ECD_RS06765

74. Enoyl-[acyl-carrier-protein] reductase (NADPH) (n-C8:0), EC 2.3.1.86
   H+ + NADPH + Trans-Oct-2-enoyl-[acyl-carrier protein] -> NADP+ + Octanoyl-ACP (n-C8:0ACP)  (cytosol)
   Genes: ECD_RS06765

75. Enoyl-[acyl-carrier-protein] reductase (NADPH) (n-C6:0), EC 2.3.1.86
   H+ + NADPH + Trans-Hex-2-enoyl-[acyl-carrier protein] -> Hexanoyl-ACP (n-C6:0ACP) + NADP+  (cytosol)
   Genes: ECD_RS06765

76. Enoyl-[acyl-carrier-protein] reductase (NADPH) (n-C4:0), EC 2.3.1.86
   But-2-enoyl-[acyl-carrier protein] + H+ + NADPH -> Butyryl-ACP (n-C4:0ACP) + NADP+  (cytosol)
   Genes: ECD_RS06765

77. D-alanine-D-alanine ligase (reversible), EC 6.3.2.4
   2 D-Alanine + ATP <-> ADP + D-Alanyl-D-alanine + H+ + Phosphate  (cytosol)
   Genes: ECD_RS01720 or ddl [ECD_RS00485]

78. UDP-N-acetylmuramoyl-L-alanyl-D-glutamyl-meso-2,6-diaminopimeloyl-D-alanyl-D-alanine synthetase, EC 6.3.2.10
   D-Alanyl-D-alanine + ATP + UDP-N-acetylmuramoyl-L-alanyl-D-gamma-glutamyl-meso-2,6-diaminopimelate -> ADP + H+ + Phosphate + UDP-N-acetylmuramoyl-L-alanyl-D-glutamyl-meso-2,6-diaminopimeloyl-D-alanyl-D-alanine  (cytosol)
   Genes: ECD_RS00455

79. Phospho-N-acetylmuramoyl-pentapeptide-transferase (meso-2,6-diaminopimelate), EC 2.7.8.13
   Undecaprenyl phosphate + UDP-N-acetylmuramoyl-L-alanyl-D-glutamyl-meso-2,6-diaminopimeloyl-D-alanyl-D-alanine -> Undecaprenyl-diphospho-N-acetylmuramoyl-L-alanyl-D-glutamyl-meso-2,6-diaminopimeloyl-D-alanyl-D-alanine + UMP  (cytosol)
   Genes: ECD_RS00460

80. UDP-N-acetylglucosamine-N-acetylmuramyl-(pentapeptide)pyrophosphoryl-undecaprenol N-acetylglucosamine transferase, EC 2.4.1.227
   UDP-N-acetyl-D-glucosamine + Undecaprenyl-diphospho-N-acetylmuramoyl-L-alanyl-D-glutamyl-meso-2,6-diaminopimeloyl-D-alanyl-D-alanine -> H+ + Undecaprenyl-diphospho-N-acetylmuramoyl-(N-acetylglucosamine)-L-ala-D-glu-meso-2,6-diaminopimeloyl-D-ala-D-ala + UDP  (cytosol)
   Genes: ECD_RS00475

81. Fatty-acid-CoA ligase (decanoate transport via vectoral Co-A coupling)
   ATP [cytosol] + CoA [cytosol] + Decanoate (n-C10:0) [periplasm] + H+ [periplasm] -> AMP [cytosol] + Decanoyl-CoA (n-C10:0CoA) [cytosol] + H+ [cytosol] + Diphosphate [cytosol]
   Genes: ECD_RS09320 or ECD_RS08765

82. Fatty-acid-CoA thioesterase (decanoate), EC 3.1.2.2
   Decanoyl-CoA (n-C10:0CoA) + H2O -> CoA + Decanoate (n-C10:0) + H+  (cytosol)
   Genes: ECD_RS02115

83. Ethanolamine ammonia-lyase, EC 4.3.1.7
   Ethanolamine -> Acetaldehyde + Ammonium  (cytosol)
   Genes: ECD_RS12160 and ECD_RS12165

84. Fatty-acid-CoA ligase (dodecanoate transport via vectoral Co-A coupling)
   ATP [cytosol] + CoA [cytosol] + Dodecanoate (n-C12:0) [periplasm] + H+ [periplasm] -> AMP [cytosol] + Dodecanoyl-CoA (n-C12:0CoA) [cytosol] + H+ [cytosol] + Diphosphate [cytosol]
   Genes: ECD_RS08765 or ECD_RS09320

85. Fatty-acid-CoA thioesterase (dodecanoate), EC 3.1.2.2
   Dodecanoyl-CoA (n-C12:0CoA) + H2O -> CoA + Dodecanoate (n-C12:0) + H+  (cytosol)
   Genes: ECD_RS02115

86. Fatty-acid-CoA ligase (tetradecanoate transport via vectoral Co-A coupling)
   ATP [cytosol] + CoA [cytosol] + H+ [periplasm] + Tetradecanoate (n-C14:0) [periplasm] -> AMP [cytosol] + H+ [cytosol] + Diphosphate [cytosol] + Tetradecanoyl-CoA (n-C14:0CoA) [cytosol]
   Genes: ECD_RS08765 or ECD_RS09320

87. Fatty-acid-CoA thioesterase (tetradecanoate), EC 3.1.2.2
   H2O + Tetradecanoyl-CoA (n-C14:0CoA) -> CoA + H+ + Tetradecanoate (n-C14:0)  (cytosol)
   Genes: ECD_RS02115

88. Fatty-acid-CoA ligase (tetradecenoate transport via vectoral Co-A coupling)
   ATP [cytosol] + CoA [cytosol] + H+ [periplasm] + Tetradecenoate (n-C14:1) [periplasm] -> AMP [cytosol] + H+ [cytosol] + Diphosphate [cytosol] + Tetradecenoyl-CoA (n-C14:1CoA) [cytosol]
   Genes: ECD_RS08765 or ECD_RS09320

89. Fatty-acid-CoA thioesterase (tetradecenoate)
   H2O + Tetradecenoyl-CoA (n-C14:1CoA) -> CoA + H+ + Tetradecenoate (n-C14:1)  (cytosol)
   Genes: ECD_RS02115

90. Fatty-acid-CoA ligase (hexadecanoate transport via vectoral Co-A coupling)
   ATP [cytosol] + CoA [cytosol] + H+ [periplasm] + Hexadecanoate (n-C16:0) [periplasm] -> AMP [cytosol] + H+ [cytosol] + Palmitoyl-CoA (n-C16:0CoA) [cytosol] + Diphosphate [cytosol]
   Genes: ECD_RS08765 or ECD_RS09320

91. Fatty-acid-CoA thioesterase (hexadecanoate), EC 3.1.2.22, 3.1.2.2
   H2O + Palmitoyl-CoA (n-C16:0CoA) -> CoA + H+ + Hexadecanoate (n-C16:0)  (cytosol)
   Genes: ECD_RS02115

92. Fatty-acid-CoA ligase (hexadecenoate transport via vectoral Co-A coupling)
   ATP [cytosol] + CoA [cytosol] + H+ [periplasm] + Hexadecenoate (n-C16:1) [periplasm] -> AMP [cytosol] + H+ [cytosol] + Hexadecenoyl-CoA (n-C16:1CoA) [cytosol] + Diphosphate [cytosol]
   Genes: ECD_RS09320 or ECD_RS08765

93. Fatty-acid-CoA thioesterase (hexadecenoate)
   H2O + Hexadecenoyl-CoA (n-C16:1CoA) -> CoA + H+ + Hexadecenoate (n-C16:1)  (cytosol)
   Genes: ECD_RS02115

94. Fatty-acid-CoA ligase (octadecanoate transport via vectoral Co-A coupling)
   ATP [cytosol] + CoA [cytosol] + H+ [periplasm] + Octadecanoate (n-C18:0) [periplasm] -> AMP [cytosol] + H+ [cytosol] + Diphosphate [cytosol] + Stearoyl-CoA (n-C18:0CoA) [cytosol]
   Genes: ECD_RS08765 or ECD_RS09320

95. Fatty-acid-CoA thioesterase (octadecanoate), EC 3.1.2.2
   H2O + Stearoyl-CoA (n-C18:0CoA) -> CoA + H+ + Octadecanoate (n-C18:0)  (cytosol)
   Genes: ECD_RS02115

96. Fatty-acid-CoA ligase (octadecenoate transport via vectoral Co-A coupling)
   ATP [cytosol] + CoA [cytosol] + H+ [periplasm] + Octadecenoate (n-C18:1) [periplasm] -> AMP [cytosol] + H+ [cytosol] + Octadecenoyl-CoA (n-C18:1CoA) [cytosol] + Diphosphate [cytosol]
   Genes: ECD_RS09320 or ECD_RS08765

97. Fatty-acid-CoA thioesterase (octadecenoate)
   H2O + Octadecenoyl-CoA (n-C18:1CoA) -> CoA + H+ + Octadecenoate (n-C18:1)  (cytosol)
   Genes: ECD_RS02115

98. Glucosamine-1-phosphate N-acetyltransferase, EC 2.3.1.4, 2.3.1.157
   Acetyl-CoA + D-Glucosamine 1-phosphate -> N-Acetyl-D-glucosamine 1-phosphate + CoA + H+  (cytosol)
   Genes: ECD_RS18870

99. UDP-N-acetylglucosamine diphosphorylase, EC 2.7.7.23
   N-Acetyl-D-glucosamine 1-phosphate + H+ + UTP -> Diphosphate + UDP-N-acetyl-D-glucosamine  (cytosol)
   Genes: ECD_RS18870

100. UDP-N-acetylglucosamine:undecaprenylphosphate N-acetylglucosamine -1-phosphate transferase
   UDP-N-acetyl-D-glucosamine + Undecaprenyl phosphate -> UMP + Undecaprenyl diphospho N-acetyl-glucosamine  (cytosol)
   Genes: ECD_RS19145

101. UDP-N-acetyl-D-mannosaminuronic acid transferase, EC 2.4.1.180
   UDP-N-acetyl-D-mannosaminouronate + Undecaprenyl diphospho N-acetyl-glucosamine -> H+ + UDP + Undecaprenyl-diphospho-N-acetylglucosamine-N-acetylmannosaminuronate  (cytosol)
   Genes: ECD_RS19200

102. DTDP-N-4-acetamido-4,6-dideoxy-D-galactose transferase, EC 2.4.1.325
   DTDP-4-acetamido-4,6-dideoxy-D-galactose + Undecaprenyl-diphospho-N-acetylglucosamine-N-acetylmannosaminuronate -> DTDP + H+ + Undecaprenyl-diphospho N-acetylglucosamine-N-acetylmannosaminuronate-N-acetamido-4,6-dideoxy-D-galactose  (cytosol)
   Genes: ECD_RS19190

103. UDP-N-acetylglucosamine 2-epimerase, EC 5.1.3.14
   UDP-N-acetyl-D-glucosamine <-> UDP-N-acetyl-D-mannosamine  (cytosol)
   Genes: ECD_RS19155

104. UDP-N-acetyl-D-mannosamine oxidoreductase, EC 1.1.1.336
   H2O + 2 NAD+ + UDP-N-acetyl-D-mannosamine -> 3 H+ + 2 NADH + UDP-N-acetyl-D-mannosaminouronate  (cytosol)
   Genes: ECD_RS19160

105. UDP-N-acetylglucosamine 1-carboxyvinyltransferase, EC 2.5.1.7
   Phosphoenolpyruvate + UDP-N-acetyl-D-glucosamine -> Phosphate + UDP-N-acetyl-3-O-(1-carboxyvinyl)-D-glucosamine  (cytosol)
   Genes: ECD_RS15905

106. UDP-N-acetylenolpyruvoylglucosamine reductase, EC 1.3.1.98
   H+ + NADPH + UDP-N-acetyl-3-O-(1-carboxyvinyl)-D-glucosamine -> NADP+ + UDP-N-acetylmuramate  (cytosol)
   Genes: ECD_RS20220

107. UDP-N-acetylmuramoyl-L-alanine synthetase, EC 6.3.2.8
   L-Alanine + ATP + UDP-N-acetylmuramate -> ADP + H+ + Phosphate + UDP-N-acetylmuramoyl-L-alanine  (cytosol)
   Genes: ECD_RS00480

108. UDP-N-acetylmuramoyl-L-alanyl-D-glutamate synthetase, EC 6.3.2.9
   ATP + D-Glutamate + UDP-N-acetylmuramoyl-L-alanine -> ADP + H+ + Phosphate + UDP-N-acetylmuramoyl-L-alanyl-D-glutamate  (cytosol)
   Genes: ECD_RS00465

109. UDP-N-acetylmuramoyl-L-alanyl-D-glutamyl-meso-2,6-diaminopimelate synthetase, EC 6.3.2.13
   Meso-2,6-Diaminoheptanedioate + ATP + UDP-N-acetylmuramoyl-L-alanyl-D-glutamate -> ADP + H+ + Phosphate + UDP-N-acetylmuramoyl-L-alanyl-D-gamma-glutamyl-meso-2,6-diaminopimelate  (cytosol)
   Genes: ECD_RS00450

110. Glucose-1-phosphate thymidylyltransferase, EC 2.7.7.24
   DTTP + D-Glucose 1-phosphate + H+ -> DTDPglucose + Diphosphate  (cytosol)
   Genes: ECD_RS10250 or ECD_RS19170

111. DTDPglucose 4,6-dehydratase, EC 4.2.1.46
   DTDPglucose -> DTDP-4-dehydro-6-deoxy-D-glucose + H2O  (cytosol)
   Genes: ECD_RS19165 or ECD_RS10260

112. DTDP-4-amino-4,6-dideoxy-D-glucose transaminase, EC 2.6.1.59
   DTDP-4-dehydro-6-deoxy-D-glucose + L-Glutamate -> 2-Oxoglutarate + DTDP-4-amino-4,6-dideoxy-D-galactose  (cytosol)
   Genes: ECD_RS19180

113. DTDP-4-amino-4,6-dideoxy-D-glucose acetyltransferase, EC 2.3.1.210
   Acetyl-CoA + DTDP-4-amino-4,6-dideoxy-D-galactose -> CoA + DTDP-4-acetamido-4,6-dideoxy-D-galactose + H+  (cytosol)
   Genes: ECD_RS19175

114. DTDP-4-dehydrorhamnose 3,5-epimerase, EC 5.1.3.13
   DTDP-4-dehydro-6-deoxy-D-glucose -> DTDP-4-dehydro-6-deoxy-L-mannose  (cytosol)
   Genes: ECD_RS10245

115. DTDP-4-dehydrorhamnose reductase, EC 1.1.1.133
   DTDP-4-dehydro-6-deoxy-L-mannose + H+ + NADPH -> DTDP-L-rhamnose + NADP+  (cytosol)
   Genes: ECD_RS10255

116. UTP-glucose-1-phosphate uridylyltransferase (irreversible), EC 2.7.7.9, 2.7.7.64
   D-Glucose 1-phosphate + H+ + UTP -> Diphosphate + UDPglucose  (cytosol)
   Genes: ECD_RS06465

117. UDPglucose 6-dehydrogenase, EC 1.1.1.22
   H2O + 2 NAD+ + UDPglucose -> 3 H+ + 2 NADH + UDP-D-glucuronate  (cytosol)
   Genes: ECD_RS10180

118. Glutamate racemase, EC 5.1.1.3
   D-Glutamate <-> L-Glutamate  (cytosol)
   Genes: ECD_RS20195

119. Glutamine-fructose-6-phosphate transaminase, EC 2.6.1.16
   D-Fructose 6-phosphate + L-Glutamine -> D-Glucosamine 6-phosphate + L-Glutamate  (cytosol)
   Genes: ECD_RS18865

120. Phosphoglucosamine mutase, EC 5.4.2.10
   D-Glucosamine 1-phosphate <-> D-Glucosamine 6-phosphate  (cytosol)
   Genes: ECD_RS15840

121. Myo-inositol 1-phosphatase, EC 3.1.3.25
   H2O + 1D-myo-Inositol 1-phosphate -> Myo-Inositol + Phosphate  (cytosol)
   Genes: ECD_RS12610

122. Undecaprenyl-diphosphatase
   H2O + Undecaprenyl diphosphate -> H+ + Phosphate + Undecaprenyl phosphate  (cytosol)
   Genes: ECD_RS04350 or ECD_RS06705 or ECD_RS15245

123. Undecaprenyl-diphosphatase (periplasm)
   H2O + Undecaprenyl diphosphate -> H+ + Phosphate + Undecaprenyl phosphate  (periplasm)
   Genes: ECD_RS06705 or ECD_RS15245 or ECD_RS04350

124. Fatty-acid-CoA ligase (hexanoate transport via vectoral Co-A coupling)
   ATP [cytosol] + CoA [cytosol] + H+ [periplasm] + Hexanoate (n-C6:0) [periplasm] -> AMP [cytosol] + H+ [cytosol] + Hexanoyl-CoA (n-C6:0CoA) [cytosol] + Diphosphate [cytosol]
   Genes: ECD_RS09320 or ECD_RS08765

125. Fatty-acid-CoA thioesterase (hexanoate)
   H2O + Hexanoyl-CoA (n-C6:0CoA) -> CoA + H+ + Hexanoate (n-C6:0)  (cytosol)
   Genes: ECD_RS02115

126. Fatty-acid-CoA ligase (octanoate transport via vectoral Co-A coupling)
   ATP [cytosol] + CoA [cytosol] + H+ [periplasm] + Octanoate (n-C8:0) [periplasm] -> AMP [cytosol] + H+ [cytosol] + Octanoyl-CoA (n-C8:0CoA) [cytosol] + Diphosphate [cytosol]
   Genes: ECD_RS09320 or ECD_RS08765

127. Fatty-acid-CoA thioesterase (octanoate)
   H2O + Octanoyl-CoA (n-C8:0CoA) -> CoA + H+ + Octanoate (n-C8:0)  (cytosol)
   Genes: ECD_RS02115

128. GDP-4-oxo-L-fucose reductase, EC 1.1.1.271
   GDP-4-oxo-L-fucose + H+ + NADPH -> GDP-L-fucose + NADP+  (cytosol)
   Genes: ECD_RS10315

129. GDP-D-mannose dehydratase, EC 4.2.1.47
   GDP-D-mannose -> GDP-4-dehydro-6-deoxy-D-mannose + H2O  (cytosol)
   Genes: ECD_RS10320

130. GDP-4-dehydro-6-deoxy-D-mannose epimerase, EC 5
   GDP-4-dehydro-6-deoxy-D-mannose -> GDP-4-oxo-L-fucose  (cytosol)
   Genes: ECD_RS10315

131. GDP-mannose mannosyl hydrolase
   GDP-D-mannose + H2O -> GDP + H+ + D-Mannose  (cytosol)
   Genes: ECD_RS10310

132. GDP-mannose phyrophosphatase, EC 3.6.1.-, 3.6.1.21
   GDP-D-mannose + H2O -> GMP + 2 H+ + D-Mannose 1-phosphate  (cytosol)
   Genes: ECD_RS12250

133. Mannose-1-phosphate guanylyltransferase (GDP), EC 2.7.7.22
   GDP + H+ + D-Mannose 1-phosphate -> GDP-D-mannose + Phosphate  (cytosol)
   Genes: ECD_RS10300

Subsystem: Cell Envelope Biosynthesis